A compound

[Properties]
  Formula: C7H10O5
  Exact mass: 174.0528
  Mol weight: 174.15

[Reactions]
  ATP + this compound <=> ADP + Shikimate 3-phosphate (R02412, EC 2.7.1.71)
  this compound + NADP+ <=> 3-Dehydroshikimate + NADPH + H+ (R02413, EC 1.1.1.25, 1.1.1.282)
  this compound + PQQ <=> 3-Dehydroshikimate + PQQH2 (R02415, EC 1.1.5.8)
  p-Coumaroyl-CoA + this compound <=> CoA + 4-Coumaroylshikimate (R02416, EC 2.3.1.133)
  this compound + NAD+ <=> 3-Dehydroshikimate + NADH + H+ (R06847, EC 1.1.1.24, 1.1.1.282)
  5-O-Caffeoylshikimic acid + CoA <=> Caffeoyl-CoA + this compound (R07433, EC 2.3.1.133)
  5-O-Caffeoylshikimic acid + H2O <=> Caffeate + this compound (R10701, EC 3.1.1.-)

[Pathways]
  Phenylalanine, tyrosine and tryptophan biosynthesis (map00400)
  Biosynthesis of various alkaloids (map00996)
  Biosynthesis of various plant secondary metabolites (map00999)
  Biosynthesis of plant secondary metabolites (map01060)
  Biosynthesis of phenylpropanoids (map01061)
  Biosynthesis of alkaloids derived from shikimate pathway (map01063)
  Biosynthesis of plant hormones (map01070)
  Metabolic pathways (map01100)
  Biosynthesis of secondary metabolites (map01110)
  Biosynthesis of amino acids (map01230)
  Biosynthesis of cofactors (map01240)

[Modules]
  Shikimate pathway, phosphoenolpyruvate + erythrose-4P => chorismate (M00022)

Name of this compound: Shikimate
KEGG compound C00493
Also called: Shikimic acid; 3,4,5-Trihydroxy-1-cyclohexenecarboxylic acid

[Cross-references]
  CAS: 138-59-0
  PubChem: 3776
  KNApSAcK: C00001203
  PDB-CCD: SKM[PDBj]
  NIKKAJI: J3.267K
